mitochondrial assembly of ribosomal large subunit protein 1
KEGG ortholog K25803
Symbol: MALSU1

Functional classification:
  KEGG Orthology (KO) > Brite Hierarchies > Protein families: genetic information processing > Mitochondrial biogenesis
  Mitochondrial biogenesis > Mitochondrial DNA transcription, translation, and replication factors > Mitochondrial transcription and translation factors > Other mitochondrial DNA transcription and translation factors

Genes in model organisms:
  Homo sapiens (human): MALSU1
  Mus musculus (house mouse): Malsu1
  Drosophila melanogaster (fruit fly): CG9166
  Rattus norvegicus (rat): Malsu1
  Danio rerio (zebrafish): malsu1

References:
  Rorbach J et al. C7orf30 is necessary for biogenesis of the large subunit of the mitochondrial ribosome. Nucleic Acids Res 40:4097-109 (2012) doi:10.1093/nar/gkr1282
